Arachidonic Acid
Salmo salar, Comparative Toxicogenomics Database, MeSH D016718

Interactions in context:
- [Arachidonic Acid co-treated with Chlorpyrifos] results in increased expression of FABP3 mRNA (PMID 31536758)
- [Arachidonic Acid co-treated with Eicosapentaenoic Acid co-treated with Chlorpyrifos] results in increased expression of FABP3 mRNA (PMID 31536758)
- [Arachidonic Acid co-treated with Eicosapentaenoic Acid co-treated with Chlorpyrifos] results in increased expression of PPARA mRNA (PMID 31536758)

Effects on cell and tissue processes:
- Arachidonic Acid inhibits the reaction [[Chlorpyrifos results in decreased glucose metabolic process] which results in decreased abundance of Lactic Acid], in Hepatocytes (PMID 31536758)
- Arachidonic Acid results in increased lipid droplet formation, in Hepatocytes (PMID 31536758)
- [Chlorpyrifos co-treated with Arachidonic Acid co-treated with Eicosapentaenoic Acid] results in increased lipid droplet formation, in Hepatocytes (PMID 31536758)
- [Chlorpyrifos co-treated with Arachidonic Acid] results in increased lipid droplet formation, in Hepatocytes (PMID 31536758)
- Arachidonic Acid results in increased monoacylglycerol biosynthetic process, in Hepatocytes (PMID 31536758)
- [Arachidonic Acid results in increased monoacylglycerol biosynthetic process] which results in increased abundance of 1-arachidonylglycerol, in Hepatocytes (PMID 31536758)
- [Arachidonic Acid results in increased monoacylglycerol biosynthetic process] which results in increased abundance of glyceryl 2-arachidonate, in Hepatocytes (PMID 31536758)
- [Chlorpyrifos co-treated with Arachidonic Acid] results in increased monoacylglycerol biosynthetic process, in Hepatocytes (PMID 31536758)
- [[Chlorpyrifos co-treated with Arachidonic Acid] results in increased monoacylglycerol biosynthetic process] which results in increased abundance of 2-oleoylglycerol, in Hepatocytes (PMID 31536758)
- [[Chlorpyrifos co-treated with Arachidonic Acid] results in increased monoacylglycerol biosynthetic process] which results in increased abundance of 2-palmitoylglycerol, in Hepatocytes (PMID 31536758)
- [Chlorpyrifos co-treated with Eicosapentaenoic Acid co-treated with Arachidonic Acid] results in increased monoacylglycerol biosynthetic process, in Hepatocytes (PMID 31536758)
- [[Chlorpyrifos co-treated with Eicosapentaenoic Acid co-treated with Arachidonic Acid] results in increased monoacylglycerol biosynthetic process] which results in increased abundance of 1-arachidonylglycerol, in Hepatocytes (PMID 31536758)
- [[Chlorpyrifos co-treated with Eicosapentaenoic Acid co-treated with Arachidonic Acid] results in increased monoacylglycerol biosynthetic process] which results in increased abundance of 2-palmitoylglycerol, in Hepatocytes (PMID 31536758)
- [[Chlorpyrifos co-treated with Eicosapentaenoic Acid co-treated with Arachidonic Acid] results in increased monoacylglycerol biosynthetic process] which results in increased abundance of glyceryl 2-arachidonate, in Hepatocytes (PMID 31536758)
- [Glyphosate results in decreased regulation of cellular metabolic process] which results in increased abundance of Arachidonic Acid, in Hepatocytes (PMID 35429611)
- Arachidonic Acid affects unsaturated fatty acid biosynthetic process, in Hepatocytes (PMID 31536758)
- [Arachidonic Acid affects unsaturated fatty acid biosynthetic process] which results in decreased abundance of Docosahexaenoic Acids, in Hepatocytes (PMID 31536758)
- [Arachidonic Acid affects unsaturated fatty acid biosynthetic process] which results in decreased abundance of Linoleic Acid, in Hepatocytes (PMID 31536758)
- [Arachidonic Acid affects unsaturated fatty acid biosynthetic process] which results in increased abundance of 1-arachidonylglycerol, in Hepatocytes (PMID 31536758)
- [Arachidonic Acid affects unsaturated fatty acid biosynthetic process] which results in increased abundance of adrenic acid, in Hepatocytes (PMID 31536758)
- [Arachidonic Acid affects unsaturated fatty acid biosynthetic process] which results in increased abundance of docosapentaenoic acid, in Hepatocytes (PMID 31536758)
- [Arachidonic Acid affects unsaturated fatty acid biosynthetic process] which results in increased abundance of glyceryl 2-arachidonate, in Hepatocytes (PMID 31536758)
- [Chlorpyrifos co-treated with Arachidonic Acid] affects unsaturated fatty acid biosynthetic process, in Hepatocytes (PMID 31536758)
- [[Chlorpyrifos co-treated with Arachidonic Acid] affects unsaturated fatty acid biosynthetic process] which results in decreased abundance of alpha-Linolenic Acid, in Hepatocytes (PMID 31536758)
- [[Chlorpyrifos co-treated with Arachidonic Acid] affects unsaturated fatty acid biosynthetic process] which results in decreased abundance of Docosahexaenoic Acids, in Hepatocytes (PMID 31536758)
- [[Chlorpyrifos co-treated with Arachidonic Acid] affects unsaturated fatty acid biosynthetic process] which results in decreased abundance of docosapentaenoic acid, in Hepatocytes (PMID 31536758)
- [[Chlorpyrifos co-treated with Arachidonic Acid] affects unsaturated fatty acid biosynthetic process] which results in decreased abundance of Eicosapentaenoic Acid, in Hepatocytes (PMID 31536758)
- [[Chlorpyrifos co-treated with Arachidonic Acid] affects unsaturated fatty acid biosynthetic process] which results in decreased abundance of Linoleic Acid, in Hepatocytes (PMID 31536758)
- [[Chlorpyrifos co-treated with Arachidonic Acid] affects unsaturated fatty acid biosynthetic process] which results in decreased abundance of stearidonic acid, in Hepatocytes (PMID 31536758)
- [[Chlorpyrifos co-treated with Arachidonic Acid] affects unsaturated fatty acid biosynthetic process] which results in increased abundance of adrenic acid, in Hepatocytes (PMID 31536758)
- [[Chlorpyrifos co-treated with Arachidonic Acid] affects unsaturated fatty acid biosynthetic process] which results in increased abundance of docosapentaenoic acid, in Hepatocytes (PMID 31536758)
- [[Chlorpyrifos co-treated with Eicosapentaenoic Acid] affects unsaturated fatty acid biosynthetic process] which results in decreased abundance of Arachidonic Acid, in Hepatocytes (PMID 31536758)
- [Chlorpyrifos co-treated with Eicosapentaenoic Acid co-treated with Arachidonic Acid] affects unsaturated fatty acid biosynthetic process, in Hepatocytes (PMID 31536758)
- [[Chlorpyrifos co-treated with Eicosapentaenoic Acid co-treated with Arachidonic Acid] affects unsaturated fatty acid biosynthetic process] which results in decreased abundance of alpha-Linolenic Acid, in Hepatocytes (PMID 31536758)
- [[Chlorpyrifos co-treated with Eicosapentaenoic Acid co-treated with Arachidonic Acid] affects unsaturated fatty acid biosynthetic process] which results in decreased abundance of Docosahexaenoic Acids, in Hepatocytes (PMID 31536758)
- [[Chlorpyrifos co-treated with Eicosapentaenoic Acid co-treated with Arachidonic Acid] affects unsaturated fatty acid biosynthetic process] which results in decreased abundance of Linoleic Acid, in Hepatocytes (PMID 31536758)
- [[Chlorpyrifos co-treated with Eicosapentaenoic Acid co-treated with Arachidonic Acid] affects unsaturated fatty acid biosynthetic process] which results in decreased abundance of stearidonic acid, in Hepatocytes (PMID 31536758)
- [[Chlorpyrifos co-treated with Eicosapentaenoic Acid co-treated with Arachidonic Acid] affects unsaturated fatty acid biosynthetic process] which results in increased abundance of adrenic acid, in Hepatocytes (PMID 31536758)
- [Chlorpyrifos results in decreased unsaturated fatty acid biosynthetic process] which results in decreased abundance of Arachidonic Acid, in Hepatocytes (PMID 31536758)
